Reaction: H2O + NADP+ + 4-Carboxy-2-hydroxymuconate semialdehyde <-> H+ + NADPH + 4-Carboxy-2-hydroxy-cis,cis-muconate (SABIO-RK)
Pathways: Benzoate degradation
KEGG Reaction: R04453